Reaction: 2-(1-hydroxyethyl)thiamine diphosphate + Enzyme N6-(lipoyl)lysine = thiamine diphosphate + [Dihydrolipoyllysine-residue acetyltransferase] S-acetyldihydrolipoyllysine
Not balanced or not checked.
Compounds:
- 2-(1-hydroxyethyl)thiamine diphosphate (MNXM1705; chebi:58939), C14H20N4O8P2S, charge -2, SMILES CC1=NC(N)=C(C[N+]2=C(C(C)O)SC(CCOP(=O)([O-])OP(=O)([O-])[O-])=C2C)C=N1
- Enzyme N6-(lipoyl)lysine (MNXM741250; keggC:C15972), C8H14NOS2*, charge 0, SMILES [*]NC(=O)CCCC[C@@H]1CCSS1
- thiamine diphosphate (MNXM256; chebi:58937), C12H16N4O7P2S, charge -2, SMILES CC1=NC(N)=C(C[N+]2=CSC(CCOP(=O)([O-])OP(=O)([O-])[O-])=C2C)C=N1
- [Dihydrolipoyllysine-residue acetyltransferase] S-acetyldihydrolipoyllysine (MNXM738857; keggC:C16255), C10H18NO2S2*, charge 0, SMILES [*]NC(=O)CCCC[C@@H](S)CCSC(C)=O

The same reaction in each source database:
- KEGG: 2-(alpha-Hydroxyethyl)thiamine diphosphate + Enzyme N6-(lipoyl)lysine <=> [Dihydrolipoyllysine-residue acetyltransferase] S-acetyldihydrolipoyllysine + Thiamin diphosphate

Names: pyruvate dehydrogenase (acetyl-transferring)
EC numbers: 1.2.4.1 (pyruvate dehydrogenase (acetyl-transferring))
Source identifiers: KEGG R03270
MetaNetX MNXR108063
